OptFlux repository model iYali4: Biotin metabolism
Organism: Yarrowia lipolytica CLIB122
4 reactions and 3 genes.

1. 8-amino-7-oxononanoate synthase (94), EC 2.3.1.47
   L-alanine_C3H7NO2 + pimeloyl-CoA_C28H46N7O19P3S => 4 H+_p+1 + coenzyme A_C21H36N7O16P3S + carbon dioxide_CO2 + 8-amino-7-oxononanoate_C9H17NO3  (cytoplasm)

2. biotin synthase (229)
   dethiobiotin_C10H18N2O3 + polysulphur_S <=> 2 H+_p+1 + biotin_C10H16N2O3S  (cytoplasm)
   Genes: YALI0D15400g

3. biotin-[acetyl-CoA-carboxylase] ligase (230), EC 6.2.1.11
   H+_p+1 + ATP_C10H16N5O13P3 + biotin_C10H16N2O3S => diphosphate_H4O7P2 + biotinyl-5'-AMP_C20H27N7O9PS  (cytoplasm)
   Genes: YALI0E30591g

4. dethiobiotin synthase (335), EC 6.3.3.3
   carbon dioxide_CO2 + ATP_C10H16N5O13P3 + 7,8-diaminononanoate_C9H20N2O2 <=> 3 H+_p+1 + phosphate_H3O4P + ADP_C10H15N5O10P2 + dethiobiotin_C10H18N2O3  (cytoplasm)
   Genes: YALIUNK1